Wingless and Int-1 (WNT)/Beta-catenin signaling pathway
A Systematic Review of WNT Signaling in Endothelial Cell Oligodendrocyte Interactions: Potential Relevance to Cerebral Small Vessel Disease. Narek Manukjan, et al. Cells. 2020 Jun;9(6):1545. PMC7349551, F1

Schematic representation of the Wingless and Int-1 (WNT)/β-catenin signaling pathway. In the non-active state (left panel), β-catenin is phosphorylated by a multi-component complex containing glycogen synthase kinase 3β (GSK-3β), Axin, adenomatous polyposis coli (APC), and casein kinase-1 (CK-1). This causes β-catenin to be phosphorylated for degradation by the proteasome complex. In the active state (right panel), a WNT ligand binds to its receptor and co-receptor, Frizzled (Fzd), and low density lipoprotein (LDL) receptor-related protein 5 or 6 (LRP5/6), respectively, and causes the recruitment of components of the β-catenin phosphorylating complex to the membrane together with disheveled (DSH). This leads to the cytoplasmic accumulation of β-catenin and its translocation to the nucleus, eventually binding members of the T-cell factor/lymphoid enhancing factor (TCF/LEF) transcription factors and activating transcription of target genes.

Possible Homo sapiens genes, matched automatically to the figure's text: LRP6, LRP5, CTNNB1
